Similar to glutamate receptor interacting protein 1 (gene LOC518313, UniProt Q2KI33, BMDBP02554)

Organism: Bos taurus
Type: enzyme
General function: Involved in protein binding

Associated metabolites
D-Glutamic acid